Complex: TLR3 death-signaling complex
Species: Homo sapiens
Database: CORUM
Description: Activation of TLR3 by dsRNA induces the formation of an atypical caspase-8-containing complex that is devoid of classical death receptors of the TNFR superfamily, but instead is physically associated to TLR3. (PMID:22421964). Lack of the short-lived cFLIP in this complex leads to the activation of caspase-8 and, subsequently, caspase-3-mediated apoptotic cell death (PMID:23449395).
Synonyms: TLR3 to caspase-8-activating DISC-like complex
Functions: pattern recognition receptor signaling pathway; toll-like receptor signaling pathway; defense response; toll-like receptor 3 signaling pathway; positive regulation of apoptotic process; response to dsRNA; innate immune response
Cell line: NCI-H292 cells, Poly(I:C) treated
Purification: affinity chromatography technology; coimmunoprecipitation
Reference: PMID 22421964

Subunits (7):
- FADD (Fas associated via death domain): FAS-associated death domain protein
- TLR3 (toll like receptor 3): Toll-like receptor 3
- TICAM1 (TIR domain containing adaptor molecule 1): TIR domain-containing adapter molecule 1
- CFLAR (CASP8 and FADD like apoptosis regulator): CASP8 and FADD-like apoptosis regulator
- CASP10 (caspase 10): Caspase-10
- CASP8 (caspase 8): Caspase-8
- RIPK1 (receptor interacting serine/threonine kinase 1): Receptor-interacting serine/threonine-protein kinase 1
